Organism: Homo sapiens
Cofactors: 2 Zinc (II) ion
EC: 3.4.13.20
Copies in the complex: 2

Reactions catalysed:
Anserine + Water => β-Alanine + 3-Methylhistidine
Carnosine + Water => β-Alanine + L-Histidine

Function:
Preferential hydrolysis of the beta-Ala-|-His dipeptide (carnosine), and also anserine, Xaa-|-His dipeptides and other dipeptides including homocarnosine

Enzyme or complex: Beta-Ala-His dipeptidase (CNDP1, UniProt Q96KN2)